Compound: (+)-Camphor
KEGG compound C00808
Also called: d-Camphor; (1R,4R)-1,7,7-Trimethylbicyclo[2.2.1]heptan-2-one

[Properties]
- Formula: C10H16O
- Exact mass: 152.1201
- Mol weight: 152.23

[Reactions]
- (+)-Borneol + NAD+ <=> (+)-Camphor + NADH + H+ (R02944, EC 1.1.1.198)
- Reduced putidaredoxin + (+)-Camphor + Oxygen <=> (+)-exo-5-Hydroxycamphor + Oxidized putidaredoxin + H2O (R03818, EC 1.14.15.1)
- (+)-Camphor + NADPH + H+ + Oxygen <=> (+)-6-exo-Hydroxycamphor + NADP+ + H2O (R10045, EC 1.14.13.161)
- (+)-Camphor + Reduced putidaredoxin + Oxygen <=> (+)-6-endo-Hydroxycamphor + Oxidized putidaredoxin + H2O (R10047, EC 1.14.15.10)

[Pathways]
- Monoterpenoid biosynthesis (map00902)
- Pinene, camphor and geraniol degradation (map00907)
- Biosynthesis of secondary metabolites (map01110)
- Microbial metabolism in diverse environments (map01120)
- Inflammatory mediator regulation of TRP channels (map04750)

[Classification]
- Lipids > PR  Prenol lipids > PR01 Isoprenoids > PR0102 C10 isoprenoids (monoterpenes) > PR010212 Bicyclic monoterpenoids
- Phytochemical compounds > Terpenoids > Monoterpenoids (C10) > Cyclic monoterpenes
- Secondary metabolites in pathway maps [br08011.html] > Biosynthetic pathways and modules of secondary metabolites

[Comment]
- Same as: D06392

[Cross-references]
- CAS: 464-49-3
- PubChem: 4066
- ChEBI: 15396
- KNApSAcK: C00000819
- PDB-CCD: CAM[PDBj]
- J-GLOBAL: J4.364H J43.294F
